citrate synthase (CIT2, UniProt P08679)

Organism: Saccharomyces cerevisiae S288C
EC: 2.3.3.16

Reactions catalysed
Oxalacetic acid + Acetyl-CoA + Water => Coenzyme A + Hydrogen Ion + Citric acid